Curated chemical-gene interactions, Comparative Toxicogenomics Database
Organism: Homo sapiens

The compound results in decreased activity of protein:
- SLC26A3 (PMID 12651923)

Compound: morniflumate (MeSH C027859)
